Il31ra (MGI:MGI:2180511)
GO-CAM causal activity model. Organism: Mus musculus.

Annotated activities:
- Il31ra has cytokine binding; input Il31 [physical interaction: PMID 21182835]
- Il31ra has cytokine receptor activity [sequence orthology: PMID 11877449]
- Il31ra acts causally upstream of or within T-helper 2 cell cytokine production (occurs in intestine) [mutant phenotype: PMID 19414760]
- Il31ra acts causally upstream of or within glandular epithelial cell differentiation (occurs in goblet cell; occurs in intestine) [mutant phenotype: PMID 19414760]
- Il31ra acts causally upstream of or within acute inflammatory response to antigenic stimulus (occurs in intestine) [mutant phenotype: PMID 19414760]
- Il31ra acts causally upstream of or within defense response to other organism [mutant phenotype: PMID 19414760]
Other statements:
- Il31ra (located in external side of plasma membrane) [direct assay: PMID 21182835]
- Il31ra (located in membrane) [sequence orthology: PMID 11877449]